Curated chemical-gene interactions, Comparative Toxicogenomics Database
Organism: Oreochromis niloticus

Interactions in context:
- SLC25A37 protein results in increased transport of the compound (PMID 29305420)

Compound: zinc chloride (MeSH C016837)
